FRA10AC1
Organism: Homo sapiens
Identifier: Q70Z53
Protein name: Protein FRA10AC1

Regulation collected from pathway and interaction resources:
1. MAP3K12 (Mitogen-activated protein kinase kinase kinase 12) acts on FRA10AC1 [HPRD, Lit-BM-17, PhosphoPoint, SPIKE; PMID 16169070]
2. Binding partners, no direction known: ADPRS [HPRD, SPIKE; PMID 16169070]; C7orf25 [HPRD, SPIKE; PMID 16169070]; EEF1D [HPRD, SPIKE; PMID 16169070]; ESS2 [HINT, IntAct, Lit-BM-17; PMID 33961781, 34694367, 22365833]; GATD3 [HPRD, SPIKE; PMID 16169070]; GDPD2 [HPRD, SPIKE; PMID 16169070]; GLRX3 [HPRD, SPIKE; PMID 16169070]; HABP4 [HPRD, SPIKE; PMID 16169070]; VPS29 [HPRD, SPIKE; PMID 16169070]

Intercellular roles and location: intracellular